alpha-D-Glc-(1->3)-alpha-D-GalNAc-PP-Und (cpd47293) in ModelSEED biochemistry

formula C69H113NO17P2, charge -2, mass 1290.596; SMILES CC(=O)N[C@H]1[C@@H](OP(=O)([O-])OP(=O)([O-])OC/C=C(/C)CC/C=C(/C)CC/C=C(/C)CC/C=C(/C)CC/C=C(/C)CC/C=C(/C)CC/C=C(/C)CC/C=C(/C)CC/C=C(\C)CC/C=C(\C)CCC=C(C)C)O[C@H](CO)[C@H](O)[C@@H]1O[C@H]1O[C@H](CO)[C@@H](O)[C@H](O)[C@H]1O; InChIKey WZXSCLOEBAZOTJ-HZFBXXDFSA-L

Synonyms: alpha-D-glucopyranosyl-(1->3)-N-acetyl-alpha-D-galactosaminyl-diphospho-ditrans,octacis-undecaprenol

MetaCyc CPD-23928

Formed in:
- UDP-glucose + N-Acetyl-alpha-D-galactosaminyl-diphospho-ditrans,octacis-undecaprenol <=> UDP + H+ + alpha-D-Glc-(1->3)-alpha-D-GalNAc-PP-Und (rxn60380)
Consumed in:
- dTDP-rhamnose + alpha-D-Glc-(1->3)-alpha-D-GalNAc-PP-Und <=> H+ + dTDP + alpha-L-Rha-(1->4)-alpha-D-Glc-(1->3)-alpha-D-GalNAc-PP-Und (rxn57653)